A KEGG ortholog group

[Functional classification]
  KEGG Orthology (KO) > Brite Hierarchies > Viral protein families > Viral proteins
  Viral proteins > dsDNA viruses > Human herpesvirus 6
  Virus entry [br03220.html] > Viral entry protein - human receptor protein interactions

The ortholog described above: HHV6A/B envelope glycoprotein L
KEGG ortholog K24960
Symbol: gL

[References]
  Liu DX et al. Identification and expression of the human herpesvirus 6 glycoprotein H and interaction with an accessory 40K glycoprotein. J Gen Virol 74 ( Pt 9):1847-57 (1993) PMID:8397282
  Mori Y et al. Human herpesvirus 6 variant A glycoprotein H-glycoprotein L-glycoprotein Q complex associates with human CD46. J Virol 77:4992-9 (2003) doi:10.1128/jvi.77.8.4992-4999.2003
